One subsystem of Curated model of A. baumannii AYE (BioModels MODEL2406250007), a genome-scale metabolic model of Acinetobacter baumannii AYE: 1 reaction.

reaction | equation | compartment | EC | gene rule | PMID
Guanosine transport in via proton symport | Guanosine [extracellular space] + H+ [extracellular space] -> Guanosine [cytosol] + H+ [cytosol] | several | - | - | -

Subsystem: GSN transport